CKMT2 (Homo sapiens): relations recorded in HumanCyc
The pairs below are inferred automatically from reactions and complexes. Any citations are for those, not for the pair itself.

CKMT2 catalyses a step that follows the step catalysed by GAMT [PMID 2324105, 2914937, 8651275, 9152853, 9722522, 10674997 and 3 more]; SLC6A8 [PMID 2324105, 2914937, 7945388, 7953292, 9152853, 9722522 and 5 more].